MNXR139654: S-adenosyl-L-methionine:dTDP-4-oxo-2,6-dideoxy-D-allose 3-C-methyltransferase

Reaction: S-adenosyl-L-homocysteine + H(+) + dTDP-3-methyl-4-oxo-2,6-dideoxy-D-glucose = dTDP-4-oxo-2,6-dideoxy-D-allose + S-adenosyl-L-methionine
Mass and charge balanced.
EC numbers: 2.1.1; 2.1.1.-

The same reaction in each source database:
- KEGG R08933 (S-adenosyl-L-methionine:dTDP-4-oxo-2,6-dideoxy-D-allose 3-C-methyltransferase): S-Adenosyl-L-methionine + dTDP-4-oxo-2,6-dideoxy-D-allose <=> S-Adenosyl-L-homocysteine + dTDP-3-methyl-4-oxo-2,6-dideoxy-D-glucose
- MetaCyc RXN-12941: S-adenosyl-L-methionine + dTDP-4-dehydro-2,6-dideoxy-alpha-D-allose => S-adenosyl-L-homocysteine + dTDP-4-dehydro-3-C-methyl-2,6-dideoxy-beta-L-allose + H+
- ModelSEED rxn23264 (dTDP-4-dehydro-2,6-dideoxy-alpha-D-allose 3-C-methyltransferase; RXN-12941.c): S-Adenosyl-L-methionine + dTDP-4-dehydro-2,6-dideoxy-alpha-D-allose = S-Adenosyl-homocysteine + H+ + dTDP-(2R,4R,6S)-4,6-dihydroxy-2,4-dimethyloxan-3-one
